6-phosphofructo-2-kinase/fructose-2,6-bisphosphatase 1 (gene PFKFB1, UniProt P16118, HMDBP00799, locus Xp11.21); also called 6-phosphofructo-2-kinase, 6PF-2-K/Fru-2,6-P2ase 1, 6PF-2-K/Fru-2,6-P2ase liver isozyme, Fructose-2,6-bisphosphatase, PFK/FBPase 1

Organism: Homo sapiens
Type: enzyme
EC: 2.7.1.105, 3.1.3.46
General function: Involved in catalytic activity
Specific function: Synthesis and degradation of fructose 2,6-bisphosphate.
Domains: PGAM (PF00300), 6PF2K (PF01591)

Reactions:
reaction R02731 (experimental data)

Pathways:
Fructose and mannose metabolism (map00051); Fructose and mannose metabolism (map00051); Fructose intolerance, hereditary (SMP00725); Fructosuria (SMP00561); HIF-1 signaling pathway (map04066)

Associated metabolites:
D-Fructose 2,6-bisphosphate; Fructose 6-phosphate; Phosphate; 2-Phosphoglyceric acid; Adenosine triphosphate; ADP; Water; Beta-D-Fructose 6-phosphate

Gene Ontology:
Biological process: response to cAMP; small molecule metabolic process; response to starvation; gluconeogenesis; response to glucocorticoid stimulus; energy reserve metabolic process; glycolysis; fructose metabolic process; organ regeneration; response to insulin stimulus; response to glucagon stimulus; intracellular protein kinase cascade; positive regulation of glucokinase activity; fructose 2,6-bisphosphate metabolic process
Cellular component: 6-phosphofructo-2-kinase/fructose-2,6-biphosphatase 1 complex
Function: atp binding; binding; catalytic activity; transferase activity; transferase activity, transferring phosphorus-containing groups; nucleoside binding; purine nucleoside binding; adenyl nucleotide binding; adenyl ribonucleotide binding; phosphotransferase activity, alcohol group as acceptor; phosphofructokinase activity; 6-phosphofructo-2-kinase activity
Molecular function: fructose-2,6-bisphosphate 2-phosphatase activity; ATP binding; 6-phosphofructo-2-kinase activity; fructose-6-phosphate binding
Process: metabolic process; small molecule metabolic process; fructose metabolic process; fructose 2,6-bisphosphate metabolic process; alcohol metabolic process; monosaccharide metabolic process; hexose metabolic process

References:
PMID 14702039, PMID 15489334, PMID 15772651, PMID 2163524, PMID 2837207